MNXR101371: Malate transport via proton symport (3 H)

Reaction: 3 PMF [side 1] + (S)-malate [side 1] = 3 PMF [side 2] + (S)-malate [side 2]
Mass and charge balanced. Transport between compartments.

The same reaction in each source database:
- BiGG MALt2_3 (Malate transport via proton symport (3 H)): 3 H+ [cytosol] + L-Malate [cytosol] = 3 H+ [extracellular] + L-Malate [extracellular]
- BiGG MALt2_3pp (Malate transport via proton symport (3 H) (periplasm)): 3 H+ [cytosol] + L-Malate [cytosol] = 3 H+ [periplasm] + L-Malate [periplasm]
- ModelSEED rxn08866 (Malate transport via proton symport (3 H) (periplasm); MALt2_3pp; Malate transport via proton symport (3 H)): 3 H+ [outside] + L-Malate [outside] = 3 H+ [inside] + L-Malate [inside]
- ModelSEED rxn10156 (Malate transport via proton symport (3 H); MALt2_3): 3 H+ [outside] + L-Malate [outside] = 3 H+ [inside] + L-Malate [inside]
